A drug

[Properties]
- Formula: C23H29N3O
- Exact mass: 363.2311
- Mol weight: 363.50

[Efficacy]
- Antidepressant

[Targets]
- DRD2
- HTR2
- HRH1
- SIGMAR1

[Pathways of the targets]
- Neuroactive ligand-receptor interaction (hsa04080)
- Serotonergic synapse (hsa04726)
- Dopaminergic synapse (hsa04728)

[Class]
- Neuropsychiatric agent
- DG01730  Non-selective monoamine reuptake inhibitor
- DG01728  Tricyclic antidepressant
- DG01560  Sigma receptor agonist
- DG01478  Dopamine antagonist
- DG01474  Dopamine D2-receptor antagonist
- Anti-allergic agent
- DG01557  Histamine receptor antagonist
- DG01482  Histamine receptor H1 antagonist

Name of this drug: Opipramol (INN)
KEGG drug D08297

[Classification]
- Anatomical Therapeutic Chemical (ATC) classification > N NERVOUS SYSTEM > N06 PSYCHOANALEPTICS > N06A ANTIDEPRESSANTS > N06AA Non-selective monoamine reuptake inhibitors > N06AA05 Opipramol
- Drug groups > Neuropsychiatric agent > DG01730  Non-selective monoamine reuptake inhibitor > DG00930  Opipramol
- Drug groups > Neuropsychiatric agent > DG01728  Tricyclic antidepressant > DG00930  Opipramol
- Drug groups > Neuropsychiatric agent > DG01560  Sigma receptor agonist > DG00930  Opipramol
- Drug groups > Neuropsychiatric agent > DG01478  Dopamine antagonist > DG01474  Dopamine D2-receptor antagonist > DG00930  Opipramol
- Drug groups > Anti-allergic agent > DG01557  Histamine receptor antagonist > DG01482  Histamine receptor H1 antagonist > DG00930  Opipramol
- Target-based classification of drugs > G Protein-coupled receptors > Rhodopsin family > Dopamine > DRD2
- Target-based classification of drugs > G Protein-coupled receptors > Rhodopsin family > Histamine > HRH1
- Target-based classification of drugs > G Protein-coupled receptors > Rhodopsin family > Serotonin > HTR2
- Target-based classification of drugs > Transporters > Other transporters > Auxiliary transport proteins (TC:8.A) > SIGMAR1

[Comment]
- ATC code: N06AA05
- Chemical structure group: DG00930

[Cross-references]
- CAS: 315-72-0
- PubChem: 96024984
- LigandBox: D08297
- J-GLOBAL: J8.634G
